Key compounds of the leucine, valine and isoleucine metabolism—microarray studies
Aadh2p: an Arxula adeninivorans alcohol dehydrogenase involved in the first step of the 1-butanol degradation pathway. Marion Rauter, et al. Microb Cell Fact. 2016;15:175. PMC5062937, F6

Key compounds of the leucine, valine and isoleucine metabolism—microarray studies. The SBGN style metabolic network depicts reversible (double headed arrow) and irreversible (single headed arrow) reactions catalyzed by the corresponding enzymes (rectangular square). Enzymes are enriched with color-coded fold change values of time resolved expression data of the respective genes. The colors represent upregulation (blue) and downregulation (red) of genes in cells shifted to medium containing 1-butanol as the carbon source compared to cells grown with glucose. Metabolites or enzymes occurring multiple times in the metabolic network are decorated with a clone marker (e.g. NAD+) (produced using VANTED [, ])
